Organism: Homo sapiens
Source: DisGeNet, disease

Members (49):
1. ADM, AKT1, ALB, AQP1, AVP, BDKRB1, BDKRB2, CACNA2D1, CNR1, COMT, CRH, CSF2, CSF3, DISC1, DRD2, EDN1, GCH1, GRIN1, HCRT, HGF, HOXD1, HRH1, HTR1A, HTR3B, HTR7, IFNA2, IL1RN, IL2, KNG1, NPPA, NPPB, NPR1, NRG1, NTSR1, OPRK1, OXT, PDYN, PENK, PLCB1, PNOC, POMC, PROKR1, SLC9A1, TAC1, TNF, TRH, TRPA1, TRPV1, VIP

Category: Ache